L-arginine biosynthesis in Yersinia pestis bv. Antiqua (strain Nepal516)

Class: Amino-acid biosynthesis

Regulator: Arginine repressor, gene argR (YPN_3261), UniProt Q1CEJ2
  Location: Cytoplasm
  Function: Regulates arginine biosynthesis genes.

Sub-pathway: L-arginine from L-ornithine and carbamoyl phosphate
Step 1 of 3: Ornithine carbamoyltransferase, gene argI (YPN_0642), UniProt Q1CM06, EC 2.1.3.3
  carbamoyl phosphate + L-ornithine = L-citrulline + phosphate + H(+) [RHEA:19513]
  Location: Cytoplasm
  Evidence for the pathway: by sequence model
Step 2 of 3: Argininosuccinate synthase, gene argG (YPN_2410), UniProt Q1CGZ2, EC 6.3.4.5
  L-citrulline + L-aspartate + ATP = 2-(N(omega)-L-arginino)succinate + AMP + diphosphate + H(+) [RHEA:10932]
  Location: Cytoplasm
  Evidence for the pathway: by sequence model
Step 3 of 3: Argininosuccinate lyase, gene argH (YPN_0044), UniProt Q1CNQ3, EC 4.3.2.1
  2-(N(omega)-L-arginino)succinate = fumarate + L-arginine [RHEA:24020]
  Location: Cytoplasm
  Evidence for the pathway: by sequence model

Sub-pathway: N(2)-acetyl-L-ornithine from L-glutamate
Step 1 of 4: Amino-acid acetyltransferase, gene argA (YPN_2979), UniProt Q1CFC4, EC 2.3.1.1
  L-glutamate + acetyl-CoA = N-acetyl-L-glutamate + CoA + H(+) [RHEA:24292]
  Location: Cytoplasm
  Evidence for the pathway: by sequence model
Step 2 of 4: Acetylglutamate kinase, gene argB (YPN_0043), UniProt Q1CNQ4, EC 2.7.2.8
  N-acetyl-L-glutamate + ATP = N-acetyl-L-glutamyl 5-phosphate + ADP [RHEA:14629]
  Location: Cytoplasm
  Function: Catalyzes the ATP-dependent phosphorylation of N-acetyl-L-glutamate.
  Evidence for the pathway: by sequence model
